Curated chemical-gene interactions, Comparative Toxicogenomics Database
Organism: Rattus norvegicus

The compound results in increased expression of mRNA:
- Cd24, Cyp27a1, Epcam, Grhl2, Notch2, Onecut1, Rbpj, Rbpjl, Spp1 (PMID 38160780)

The compound results in decreased expression of mRNA:
- Fgfr4, Hes1, Hey1, Klf15, Notch1, Notch4, Tp53 (PMID 38160780)

The compound results in increased expression of protein:
- Alpl (PMID 38160780)

Compound: 3-methylfuran (MeSH C039851)
